XMP biosynthesis via de novo pathway in Methanocaldococcus jannaschii (strain ATCC 43067 / DSM 2661 / JAL-1 / JCM 10045 / NBRC 100440) (Methanococcus jannaschii)

Class: Purine metabolism

Sub-pathway: XMP from IMP
Step 1 of 1: Inosine-5'-monophosphate dehydrogenase, gene guaB (MJ1616), UniProt Q59011, EC 1.1.1.205
  IMP + NAD(+) + H2O = XMP + NADH + H(+) [RHEA:11708]
  Cofactors: K(+)
  Regulation: Mycophenolic acid (MPA) is a non-competitive inhibitor that prevents formation of the closed enzyme conformation by binding to the same site as the amobile flap. In contrast, mizoribine monophosphate (MZP) is a competitive inhibitor that induces the closed conformation. MPA is a potent inhibitor of mammalian IMPDHs but a poor inhibitor of the bacterial enzymes. MZP is a more potent inhibitor of bacterial IMPDH.
  Function: Catalyzes the conversion of inosine 5'-phosphate (IMP) to xanthosine 5'-phosphate (XMP), the first committed and rate-limiting step in the de novo synthesis of guanine nucleotides, and therefore plays an important role in the regulation of cell growth.
  Evidence for the pathway: by sequence model
